One subsystem of iEC1349_Crooks, a genome-scale metabolic model of Escherichia coli ATCC 8739: 2 reactions and 1 gene.
The model file names no subsystems; reactions are grouped by the subsystem or pathway that their identifiers have in BiGG, VMH, KEGG or MetaCyc, so a group may be only a fragment of its pathway.

1. Aconitate isomerase (spontaneous), EC 5.3.3.7
   Trans-Aconitate <=> Cis-Aconitate  (cytosol)
   Genes: none (spontaneous)

2. Trans-aconitate methyltransferase, EC 2.1.1.144
   Trans-Aconitate + S-Adenosyl-L-methionine => E-3-carboxy-2-pentenedioate 6-methyl ester + S-Adenosyl-L-homocysteine  (cytosol)
   Genes: ECOLC_RS11465

Subsystem: Alternate Carbon